Regulon: FadP regulon
Species: Acidovorax sp. JS42
Database: RegPrecise 3
Biological process: Fatty acid degradation
Regulator family: TetR
Regulator locus tag: Ajs_0591
Regulog: FadP - Comamonadaceae
Regulator type: Transcription factor
Size: 16 genes in 5 operons
Method: comparative genomics reconstruction; positions are relative to the first gene's start codon

Regulated operons:
Operon etfB-etfA-acdH2-Ajs_2807
  Site: AAGCACGATCGTTCGT at -122 (score 5.3)
  etfB (Ajs_2810): Electron transfer flavoprotein, beta subunit
  etfA (Ajs_2809): Electron transfer flavoprotein, alpha subunit
  acdH2 (Ajs_2808): Acyl-CoA dehydrogenase (EC 1.3.99.3)
  Ajs_2807: Dioxygenases related to 2-nitropropane dioxygenase
Operon etfD
  Site: GTGAACGACCGTGCGA at -117 (score 4.9)
  etfD (Ajs_1950): Electron transfer flavoprotein-ubiquinone oxidoreductase (EC 1.5.5.1)
Operon Ajs_0365
  Site: ACGAACGATCGTTCTT at -31 (score 5.3)
  Ajs_0365: FIG026291: Hypothetical periplasmic protein
Operon acdQ-acdP
  Site: AAGCACGCCCGTGCTA at -43 (score 4.7)
  acdQ (Ajs_3393): Acyl-CoA dehydrogenase, long-chain specific, mitochondrial precursor (EC 1.3.99.13)
  acdP (Ajs_3394): Acyl-CoA dehydrogenase family protein
Operon fadP-acdH-Ajs_0593-acdB-acdA-Ajs_0596-Ajs_0597-echH
  Site: TAGAACGATCGTTCGT at -29 (score 5.7)
  fadP (Ajs_0591): Predicted transcriptional regulator for fatty acid degradation FadP, TetR family
  acdH (Ajs_0592): Acyl-CoA dehydrogenase (EC 1.3.99.3)
  Ajs_0593: hypothetical protein
  acdB (Ajs_0594): Enoyl-CoA hydratase (EC 4.2.1.17) / 3,2-trans-enoyl-CoA isomerase (EC 5.3.3.8) / 3-hydroxyacyl-CoA dehydrogenase (EC 1.1.1.35)
  acdA (Ajs_0595): 3-ketoacyl-CoA thiolase (EC 2.3.1.16) @ Acetyl-CoA acetyltransferase (EC 2.3.1.9)
  Ajs_0596: alpha/beta hydrolase-like
  Ajs_0597: TesB-like acyl-CoA thioesterase 2
  echH (Ajs_0598): Enoyl-CoA hydratase (EC 4.2.1.17)
